Organism: Aspergillus terreus (strain NIH 2624 / FGSC A1156)

Member: Phosphatidylethanolamine N-methyltransferase, gene cho2, UniProt Q0CVD7, EC 2.1.1.17
  a 1,2-diacyl-sn-glycero-3-phosphoethanolamine + S-adenosyl-L-methionine = a 1,2-diacyl-sn-glycero-3-phospho-N-methylethanolamine + S-adenosyl-L-homocysteine + H(+) [RHEA:11164]
  Location: Endoplasmic reticulum membrane; Multi-pass membrane protein
  Function: Catalyzes the first step of the methylation pathway of phosphatidylcholine biosynthesis, the SAM-dependent methylation of phosphatidylethanolamine (PE) to phosphatidylmonomethylethanolamine (PMME).
  Evidence for the pathway: by sequence model

Pathway: phosphatidylcholine biosynthesis (phospholipid metabolism) in Aspergillus terreus (strain NIH 2624 / FGSC A1156).
